Type: protein
Organism: Homo sapiens

Curated causal relations that act on it:
- SUN1 (SUN domain-containing protein 1) up-regulates the activity of [this protein] by binding; acting in LINC complex; target in TTM complex.
  Evidence (PMID 33015044; Homo sapiens, HEK-293 cell): In this study, we found that SUN1 not only interacted with TERB1 but also interacted with [this protein], and the interaction of SUN1 with [this protein] is stronger than TERB1. We also found that SUN1 interacted with SPDYA, an activator of CDK2.   It will be of great interest to test this hypothesis to fully understand the mechanisms of stable telomere–NE connection and telomere movement along the NE driven by the LINC complex.

Regulated entity: MAJIN
Identifier: Q3KP22
Protein name: Membrane-anchored junction protein